Equation: (6S)-5,6,7,8-tetrahydrofolate + NADP(+) = 7,8-dihydrofolate + NADPH + H(+)
Left side:
- (6S)-5,6,7,8-tetrahydrofolate [(6S)-5,6,7,8-tetrahydrofolate(2−)]: CHEBI:57453; formula C19H21N7O6, charge -2; SMILES Nc1nc2c(c(=O)[nH]1)N[C@@H](CNc1ccc(C(=O)N[C@@H](CCC(=O)[O-])C(=O)[O-])cc1)CN2
- NADP(+) [NADP(3−)]: CHEBI:58349; formula C21H25N7O17P3, charge -3; SMILES NC(=O)c1ccc[n+]([C@@H]2O[C@H](COP(=O)([O-])OP(=O)([O-])OC[C@H]3O[C@@H](n4cnc5c(N)ncnc54)[C@H](OP(=O)([O-])[O-])[C@@H]3O)[C@@H](O)[C@H]2O)c1
Right side:
- 7,8-dihydrofolate [dihydrofolate(2−)]: CHEBI:57451; formula C19H19N7O6, charge -2; SMILES Nc1nc2c(c(=O)[nH]1)N=C(CNc1ccc(C(=O)N[C@@H](CCC(=O)[O-])C(=O)[O-])cc1)CN2
- NADPH [NADPH(4−)]: CHEBI:57783; formula C21H26N7O17P3, charge -4; SMILES NC(=O)C1=CN([C@@H]2O[C@H](COP(=O)([O-])OP(=O)([O-])OC[C@H]3O[C@@H](n4cnc5c(N)ncnc54)[C@H](OP(=O)([O-])[O-])[C@@H]3O)[C@@H](O)[C@H]2O)C=CC1
- H(+) [hydron]: CHEBI:15378; formula H, charge 1; SMILES [H+]
Reaction SMILES (left to right): NC1=NC2=C(N[C@@H](CNC3=CC=C(C(=O)N[C@@H](CCC(=O)[O-])C(=O)[O-])C=C3)CN2)C(=O)N1.NC(=O)C1=CC=C[N+]([C@@H]2O[C@H](COP(=O)([O-])OP(=O)([O-])OC[C@H]3O[C@@H](N4C=NC5=C4N=CN=C5N)[C@H](OP(=O)([O-])[O-])[C@@H]3O)[C@@H](O)[C@H]2O)=C1>>NC1=NC2=C(N=C(CNC3=CC=C(C(=O)N[C@@H](CCC(=O)[O-])C(=O)[O-])C=C3)CN2)C(=O)N1.NC(=O)C1=CN([C@@H]2O[C@H](COP(=O)([O-])OP(=O)([O-])OC[C@H]3O[C@@H](N4C=NC5=C4N=CN=C5N)[C@H](OP(=O)([O-])[O-])[C@@H]3O)[C@@H](O)[C@H]2O)C=CC1.[H+]
Status: approved, chemically balanced.

Enzymes curated in Swiss-Prot (118 proteins, 101 organisms):
- Escherichia coli (strain K12): folA (P0ABQ4; experimental; PMID:16510443); folM (P0AFS3; experimental; PMID:14617668)
- Haloferax volcanii (Halobacterium volcanii): hdrB (Q9UWQ4; experimental; PMID:10760149)
- Haloferax volcanii (strain ATCC 29605 / DSM 3757 / JCM 8879 / NBRC 14742 / NCIMB 2012 / VKM B-1768 / DS2) (Halobacterium volcanii): hdrA (P15093; experimental; PMID:2509470)
- Homo sapiens (Human): DHFR (P00374; physiological direction right-to-left; experimental; PMID:12096917, PMID:15039552, PMID:17569517, PMID:19196009, PMID:19478082, PMID:21876184, PMID:9719595); DHFR2 (Q86XF0; experimental; PMID:21876184)
- Mus musculus (Mouse): Dhfr (P00375; physiological direction right-to-left; experimental; PMID:19748785, PMID:25980602)
- Plasmodium vivax: (O02604; experimental; PMID:16135570)
- Rattus norvegicus (Rat): Dhfr (Q920D2; physiological direction right-to-left; experimental; PMID:25980602)
- Schistosoma mansoni (Blood fluke): DHFR (G4VJD6; experimental; PMID:28288799)
- Acanthamoeba polyphaga mimivirus (APMV): MIMI_R497 (Q5UQG3)
- Aedes albopictus (Asian tiger mosquito) (Stegomyia albopicta): DHFR (P28019; by sequence model)
- Arabidopsis thaliana (Mouse-ear cress): THY-1 (Q05762); THY-2 (Q05763)
- Bacillus subtilis (strain 168): dfrA (P11045; by sequence model)
- Bos taurus (Bovine): DHFR (P00376; physiological direction right-to-left; by similarity)
- Buchnera aphidicola subsp. Acyrthosiphon pisum (strain APS) (Acyrthosiphon pisum symbiotic bacterium): folA (P57243; by sequence model)
- Buchnera aphidicola subsp. Baizongia pistaciae (strain Bp): folA (Q89AV2; by sequence model)
- Buchnera aphidicola subsp. Schizaphis graminum (strain Sg): folA (Q8K9Z8; by sequence model)
- Caenorhabditis elegans: dhfr-1 (Q93341; by sequence model)
- Candida albicans (Yeast): DFR1 (P22906; by sequence model)
- Citrobacter freundii: folA (P31073; by sequence model)
- Citrobacter koseri (strain ATCC BAA-895 / CDC 4225-83 / SGSC4696): folM (A8AGY5; by similarity)
- Crithidia fasciculata: (Q23695)
- Cryptococcus deneoformans (strain JEC21 / ATCC MYA-565) (Cryptococcus neoformans var. neoformans serotype D): DFR1 (Q07801; by sequence model)
- Daucus carota (Wild carrot): (P45350)
- Drosophila melanogaster (Fruit fly): Dhfr (P17719; by sequence model)
- Encephalitozoon cuniculi (strain GB-M1) (Microsporidian parasite): DHFR-1 (O62583; by sequence model)
- Enterobacter sp. (strain 638): folM (A4W9Z4; by similarity)
- Enterobacteria phage T4 (Bacteriophage T4): frd (P04382; by sequence model)
- Enterococcus faecium (Streptococcus faecium): folA (P00380; by sequence model)
- Escherichia coli: dhfrI (P00382; by sequence model); (P00383); (P00384); (P05794); dhfrVIII (P0ABQ7; by sequence model); dhfrV (P11731; by sequence model); dhfrVII (P27422; by sequence model); dhfrXV (P78218; by sequence model); dfrA10 (Q04515; by sequence model); dhfrIX (Q59397; by sequence model); dfrA13 (Q59408; by sequence model)
- Escherichia coli (strain ATCC 8739 / DSM 1576 / NBRC 3972 / NCIMB 8545 / WDCM 00012 / Crooks): folM (B1IQY4; by similarity)
- Escherichia coli (strain SMS-3-5 / SECEC): folM (B1LET0; by similarity)
- Escherichia coli (strain UTI89 / UPEC): folM (Q1RBJ2; by similarity)
- Escherichia coli O139:H28 (strain E24377A / ETEC): folM (A7ZM66; by similarity)
- Escherichia coli O157:H7: folM (P0AFS4; by similarity)
- Escherichia coli O1:K1 / APEC: folM (A1ABF1; by similarity)
- Escherichia coli O6:H1 (strain CFT073 / ATCC 700928 / UPEC): folA (P0ABQ5; by sequence model); folM (Q8FHB1; by similarity)
- Escherichia coli O6:K15:H31 (strain 536 / UPEC): folM (Q0THM2; by similarity)
- Escherichia coli O9:H4 (strain HS): folM (A8A0E8; by similarity)
- Escherichia phage T5 (Enterobacteria phage T5): frd (Q6QGJ4; curator inference; PMID:4863042)
- Gallus gallus (Chicken): DHFR (P00378; by sequence model)
- Glycine max (Soybean) (Glycine hispida): (P51820)
- Haemophilus influenzae (strain ATCC 51907 / DSM 11121 / KW20 / Rd): folA (P43791; by sequence model)
- Haloarcula marismortui (strain ATCC 43049 / DSM 3752 / JCM 8966 / VKM B-1809) (Halobacterium marismortui): folA1 (Q5V3R2; by sequence model); folA2 (Q5V600; by sequence model)
- Heliothis virescens (Tobacco budworm moth): DHFR (Q9U8B8; by similarity)
- Human herpesvirus 8 type P (isolate GK18) (HHV-8) (Kaposi's sarcoma-associated herpesvirus): ORF2 (Q2HRC6; by sequence model)
- Klebsiella aerogenes (Enterobacter aerogenes): folA (P31074; by sequence model)
- Klebsiella pneumoniae subsp. pneumoniae (strain ATCC 700721 / MGH 78578): folM (A6T8N3; by similarity)
- Lacticaseibacillus casei (Lactobacillus casei): folA (P00381; by sequence model)
- Lactococcus lactis subsp. lactis (strain IL1403) (Streptococcus lactis): folA (Q59487; by sequence model)
- Leishmania amazonensis: (P16126)
- Leishmania major: LmjF06.0860 (P07382)
- Mesocricetus auratus (Golden hamster): DHFR (P04753; physiological direction right-to-left; by similarity)
- Mycobacterium bovis (strain ATCC BAA-935 / AF2122/97): folA (P0A547; by sequence model)
- Mycobacterium leprae (strain TN): folA (Q9CBW1; by sequence model)
- Mycobacterium tuberculosis (strain ATCC 25618 / H37Rv): folA (P9WNX1; by sequence model)
- Mycobacterium tuberculosis (strain CDC 1551 / Oshkosh): folA (P9WNX0; by sequence model)
- Mycoplasmoides genitalium (strain ATCC 33530 / DSM 19775 / NCTC 10195 / G37) (Mycoplasma genitalium): folA (P47470; by sequence model)
- Mycoplasmoides pneumoniae (strain ATCC 29342 / M129 / Subtype 1) (Mycoplasma pneumoniae): folA (P78028; by sequence model)
- Mycoplasmopsis pulmonis (strain UAB CTIP) (Mycoplasma pulmonis): folA (Q98Q32; by sequence model)
- Neisseria gonorrhoeae: folA (P04174; by sequence model)
- Neisseria meningitidis serogroup A / serotype 4A (strain DSM 15465 / Z2491): folA (Q9JSQ9; by sequence model)
- Neisseria meningitidis serogroup B (strain ATCC BAA-335 / MC58): folA (Q9K168; by sequence model)
- Oryza sativa subsp. japonica (Rice): Os12g0446900 (Q2QRX6)
- Paramecium tetraurelia: GSPATT00019973001 (Q27828)
- Plasmodium berghei (strain Anka): (Q27713)
- Plasmodium chabaudi: (P20712)
- Plasmodium falciparum (isolate K1 / Thailand): (P13922)
- Plasmodium vinckei: (P46103; by sequence model)
- Pneumocystis carinii: (P16184; by sequence model)
- Proteus mirabilis: dhfrVI (P95524; by sequence model)
- Saccharomyces cerevisiae (strain ATCC 204508 / S288c) (Baker's yeast): DFR1 (P07807; by sequence model)
- Saimiriine herpesvirus 2 (strain 11) (SaHV-2) (Herpesvirus saimiri): DHFR (P09503; by sequence model)
- Saimiriine herpesvirus 2 (strain 484-77) (SaHV-2) (Herpesvirus saimiri): DHFR (P27421; by sequence model)
- Saimiriine herpesvirus 2 (strain 488) (SaHV-2) (Herpesvirus saimiri): DHFR (P22573; by sequence model)
- Salmonella typhimurium: dhfrIII (P12833; by sequence model)
- Schizosaccharomyces pombe (strain 972 / ATCC 24843) (Fission yeast): dfr1 (P36591; by sequence model)
- Shigella boydii serotype 4 (strain Sb227): folM (Q320W2; by similarity)
- Shigella dysenteriae serotype 1 (strain Sd197): folM (Q32G72; by similarity)
- Shigella flexneri: folA (P0ABQ6; by sequence model); folM (Q83RC9; by similarity)
- Shigella flexneri serotype 5b (strain 8401): folM (Q0T4H1; by similarity)
- Shigella sonnei: dhfrVIII (P0ABQ8; by sequence model)
- Shigella sonnei (strain Ss046): folM (Q3Z1V9; by similarity)
- Staphylococcus aureus: folA (P0A017; by sequence model); dfrA (P13955; by sequence model)
- Staphylococcus aureus (strain COL): folA (Q5HFZ7; by sequence model)
- Staphylococcus aureus (strain MRSA252): folA (Q6GGY1; by sequence model)
- Staphylococcus aureus (strain MSSA476): folA (Q6G9D5; by sequence model)
- Staphylococcus aureus (strain MW2): folA (Q8NWQ9; by sequence model)
- Staphylococcus aureus (strain Mu50 / ATCC 700699): folA (P0A016; by sequence model)
- Staphylococcus aureus (strain N315): folA (P99079; by sequence model)
- Staphylococcus epidermidis: folA (P0C0P0; by sequence model)
- Staphylococcus epidermidis (strain ATCC 12228 / FDA PCI 1200): folA (P0C0P1; by sequence model)
- Staphylococcus epidermidis (strain ATCC 35984 / DSM 28319 / BCRC 17069 / CCUG 31568 / BM 3577 / RP62A): folA (Q5HPB1; by sequence model)
- Staphylococcus haemolyticus: dfrD (Q54277; by sequence model)
- Streptococcus pneumoniae serotype 4 (strain ATCC BAA-334 / TIGR4): dhfR (Q54801; by sequence model)
- Sus scrofa (Pig): DHFR (P00377; physiological direction right-to-left; by similarity)
- Thermotoga maritima (strain ATCC 43589 / DSM 3109 / JCM 10099 / NBRC 100826 / MSB8): folA (Q60034; by sequence model)
- Toxoplasma gondii: (Q07422)
- Trypanosoma brucei brucei: (Q27783)
- Trypanosoma cruzi: (Q27793)
- Ureaplasma parvum serovar 3 (strain ATCC 700970): folA (Q9PR30; by sequence model)
- Zea mays (Maize): DRTS (O81395)

Literature: PMID:4306838, PMID:4379915, PMID:6815178, PMID:30564747

Enzyme classification: EC 1.5.1.3, dihydrofolate reductase
Gene Ontology function: GO:0004146 dihydrofolate reductase activity
Cross-references: EcoCyc DIHYDROFOLATEREDUCT-RXN; MetaCyc DIHYDROFOLATEREDUCT-RXN; M-CSA M0112; Reactome R-HSA-197972.3; KEGG R00939
Rhea entry RHEA:15009.
